Comparative Transcriptome and Metabolome Analysis of Resistant and Susceptible Piper Species Upon Infection by the Oomycete Phytophthora Capsici
Comparative Transcriptome and Metabolome Analysis of Resistant and Susceptible Piper Species Upon Infection by the Oomycete Phytophthora Capsici. Rui Fan, et al. Front Plant Sci. 2022;13:864927. PMC9278165, F6

Schematic summarizing the different transcriptome and metabolome profiles in resistant P. flaviflorum and susceptible P. nigrum upon P. capsici infection. Significant differences were observed in the expression of PTI and EIT pathway genes, endogenous phytohormone levels, phytohormone signaling and response, and also in the downstream phenylpropanoid biosynthesis pathway and lignin levels, leading to different postinfection phenotypes in resistant vs. susceptible Piper. Time-course ABA, SA, JA-Ile, and IAA levels were normalized and are presented as the relative content in resistant Piper compared with susceptible Piper; arrows after relative ratios indicate a significant increase (P < 0.05) in phytohormone levels at the indicated time point relative to 0 h for that species.

Automatic matches of the figure's words to Homo sapiens gene names (unchecked): CERK, EBF1, NPR1, CAD
